Organism: Pseudomonas aeruginosa PAO1
Location: Cytoplasmic
General function: positive regulation of cell motility, positive regulation of single-species biofilm formation on inanimate substrate, bacterial-type flagellum assembly, regulation of transcription, DNA-templated, regulation of polysaccharide biosynthetic process, regulation of polysaccharide biosynthetic process, negative regulation of cyclic nucleotide biosynthetic process, pathogenesis, negative regulation of single-species biofilm formation on inanimate substrate, type IV pilus-dependent motility, negative regulation of bacterial-type flagellum-dependent cell motility
Specific function: DNA binding, transcription regulatory region DNA binding, bacterial-type RNA polymerase enhancer sequence-specific DNA binding, bacterial-type RNA polymerase core promoter proximal region sequence-specific DNA binding

Gene Ontology:
Function: DNA binding; transcription regulatory region DNA binding; bacterial-type RNA polymerase enhancer sequence-specific DNA binding; bacterial-type RNA polymerase core promoter proximal region sequence-specific DNA binding
Process: positive regulation of cell motility; positive regulation of single-species biofilm formation on inanimate substrate; bacterial-type flagellum assembly; regulation of transcription, DNA-templated; regulation of polysaccharide biosynthetic process; regulation of polysaccharide biosynthetic process; negative regulation of cyclic nucleotide biosynthetic process; pathogenesis; negative regulation of single-species biofilm formation on inanimate substrate; type IV pilus-dependent motility; negative regulation of bacterial-type flagellum-dependent cell motility

Protein: alginate and motility regulator Z AlgZ (amrZ, PA3385); also called algZ